Doxorubicin (part 5 of 15)
Rattus norvegicus, Comparative Toxicogenomics Database, MeSH D004317

- benzyloxycarbonylleucyl-leucyl-leucine aldehyde inhibits the reaction [Doxorubicin results in increased expression of H2AX protein] (PMID 17875725)
- Bortezomib inhibits the reaction [Doxorubicin results in increased expression of H2AX protein] (PMID 17875725)
- [Poly(ADP-ribose) Polymerase Inhibitors co-treated with Doxorubicin] results in increased expression of H2AX protein (PMID 29913208)
- Quercetin inhibits the reaction [Doxorubicin results in increased expression of H2AX protein modified form] (PMID 24902966)
- Razoxane inhibits the reaction [Doxorubicin results in increased expression of H2AX protein] (PMID 17875725)
- anethole inhibits the reaction [Doxorubicin results in increased expression of HAVCR1 protein] (PMID 39029857)
- Angiotensin II Type 1 Receptor Blockers inhibits the reaction [Doxorubicin results in increased expression of HAVCR1 mRNA] (PMID 19225054)
- Angiotensin II Type 1 Receptor Blockers inhibits the reaction [Doxorubicin results in increased expression of HAVCR1 protein] (PMID 19225054)
- Lisinopril inhibits the reaction [Doxorubicin results in increased expression of HAVCR1 mRNA] (PMID 19225054)
- Lisinopril inhibits the reaction [Doxorubicin results in increased expression of HAVCR1 protein] (PMID 19225054)
- Nicorandil inhibits the reaction [Doxorubicin results in increased expression of HAVCR1 protein] (PMID 31376360)
- tannic acid inhibits the reaction [Doxorubicin results in increased expression of HAVCR1 mRNA] (PMID 35987278)
- Doxorubicin affects the reaction [MIRLET7F-2 mRNA affects the localization of HAX1 protein] (PMID 31570982)
- MIRLET7F-2 mRNA affects the reaction [Doxorubicin affects the localization of HAX1 protein] (PMID 31570982)
- XPO1 protein inhibits the reaction [Doxorubicin affects the localization of HAX1 protein] (PMID 31570982)
- HDAC6 promotes the reaction [Doxorubicin results in increased expression of SQSTM1 protein] (PMID 35764897)
- HDAC6 protein affects the reaction [Doxorubicin affects the localization of MAP1LC3A protein] (PMID 35764897)
- HDAC6 protein promotes the reaction [Doxorubicin results in increased expression of IL18 mRNA] (PMID 35764897)
- HDAC6 protein promotes the reaction [Doxorubicin results in increased expression of IL18 protein] (PMID 35764897)
- HDAC6 protein promotes the reaction [Doxorubicin results in increased expression of IL1B mRNA] (PMID 35764897)
- HDAC6 protein promotes the reaction [Doxorubicin results in increased expression of IL1B protein] (PMID 35764897)
- HDAC6 protein promotes the reaction [Doxorubicin results in increased expression of NLRP3 mRNA] (PMID 35764897)
- HDAC6 protein promotes the reaction [Doxorubicin results in increased expression of NLRP3 protein] (PMID 35764897)
- HDAC6 protein promotes the reaction [Doxorubicin results in increased expression of PYCARD mRNA] (PMID 35764897)
- HDAC6 protein promotes the reaction [Doxorubicin results in increased expression of PYCARD protein] (PMID 35764897)
- NLRP3 protein affects the reaction [HDAC6 protein affects the reaction [Doxorubicin affects the localization of MAP1LC3A protein]] (PMID 35764897)
- NLRP3 protein promotes the reaction [HDAC6 promotes the reaction [Doxorubicin results in increased expression of SQSTM1 protein]] (PMID 35764897)
- [1,2-Dihydroxybenzene-3,5-Disulfonic Acid Disodium Salt co-treated with Doxorubicin] inhibits the reaction [9,10-Dimethyl-1,2-benzanthracene results in increased expression of HES1 protein] (PMID 39214269)
- Doxorubicin inhibits the reaction [9,10-Dimethyl-1,2-benzanthracene results in increased expression of HES1 protein] (PMID 39214269)
- paeonol affects the reaction [Doxorubicin affects the expression of HEY1 mRNA] (PMID 31307187)
- thymoquinone inhibits the reaction [Doxorubicin results in increased expression of HIF1A protein] (PMID 34392583)
- vinpocetine inhibits the reaction [Doxorubicin results in increased expression of HIF1A protein] (PMID 36270296)
- KLF5 protein affects the reaction [Doxorubicin affects the expression of HK2 protein] (PMID 36805482)
- KLF5 protein affects the reaction [qiangxin affects the reaction [Doxorubicin affects the expression of HK2 protein]] (PMID 36805482)
- qiangxin affects the reaction [Doxorubicin affects the expression of HK2 protein] (PMID 36805482)
- dioscin inhibits the reaction [Doxorubicin results in increased expression of HMGB1 protein] (PMID 28082111)
- galangin inhibits the reaction [Doxorubicin results in increased expression of HMGB1 protein] (PMID 35843304)
- Glycyrrhizic Acid inhibits the reaction [Doxorubicin results in increased expression of HMGB1 protein] (PMID 32525084)
- HMGB1 protein affects the reaction [Doxorubicin results in increased lipidation of MAP1LC3B protein] (PMID 32525084)
- SIRT6 protein inhibits the reaction [Doxorubicin results in decreased expression of HMGB1 protein] (PMID 34713381)
- corilagin inhibits the reaction [Doxorubicin results in increased activity of HMGCR protein] (PMID 34605098)
- allyl isothiocyanate inhibits the reaction [Doxorubicin results in decreased expression of HMOX1 protein] (PMID 34635025)
- Betaine inhibits the reaction [Doxorubicin results in increased expression of HMOX1 mRNA] (PMID 37840533)
- celastrol inhibits the reaction [Doxorubicin results in decreased expression of HMOX1 mRNA] (PMID 30588110)
- celastrol inhibits the reaction [Doxorubicin results in decreased expression of HMOX1 protein] (PMID 30588110)
- Chitosan analog inhibits the reaction [Doxorubicin results in decreased expression of HMOX1 mRNA] (PMID 30928397)
- dapagliflozin inhibits the reaction [Doxorubicin results in decreased expression of HMOX1 mRNA] (PMID 38997059)
- dioscin inhibits the reaction [Doxorubicin results in decreased expression of HMOX1 protein] (PMID 28082111)
- Doxorubicin inhibits the reaction [Isoproterenol results in increased expression of HMOX1 mRNA] (PMID 22908232)
- galangin inhibits the reaction [Doxorubicin results in decreased expression of HMOX1 protein] (PMID 35843304)
- geraniol promotes the reaction [Doxorubicin results in increased expression of HMOX1 mRNA] (PMID 34343525)
- geraniol promotes the reaction [Doxorubicin results in increased expression of HMOX1 protein] (PMID 34343525)
- HMOX1 protein inhibits the reaction [Doxorubicin results in decreased expression of POLRMT protein] (PMID 18845810)
- HMOX1 protein inhibits the reaction [Doxorubicin results in decreased expression of TFAM protein] (PMID 18845810)
- Metformin inhibits the reaction [Doxorubicin results in increased expression of HMOX1 mRNA] (PMID 22666520)
- plumbagin promotes the reaction [Doxorubicin results in increased expression of HMOX1 mRNA] (PMID 32691977)
- puag-haad inhibits the reaction [Doxorubicin results in decreased expression of HMOX1 mRNA] (PMID 38997059)
- SIRT1 protein affects the reaction [Doxorubicin results in increased expression of HMOX1 mRNA] (PMID 37030624)
- SIRT1 protein affects the reaction [Doxorubicin results in increased expression of HMOX1 protein] (PMID 37030624)
- [Taurine binds to Zinc] inhibits the reaction [Doxorubicin results in decreased expression of HMOX1 mRNA] (PMID 26335259)
- Vitamin E inhibits the reaction [Doxorubicin results in decreased expression of HMOX1 mRNA] (PMID 38997059)
- Lisinopril inhibits the reaction [Doxorubicin results in increased expression of HPSE protein] (PMID 19429930)
- [Spironolactone co-treated with Lisinopril] inhibits the reaction [Doxorubicin results in increased expression of HPSE protein] (PMID 19429930)
- Spironolactone inhibits the reaction [Doxorubicin results in increased expression of HPSE protein] (PMID 19429930)
- Propolis inhibits the reaction [Doxorubicin results in decreased activity of HSD17B3 protein] (PMID 24593989)
- Propolis inhibits the reaction [Doxorubicin results in decreased expression of HSD17B3 mRNA] (PMID 24593989)
- 1-(2-(3-(4-methoxyphenyl)propoxy)-4-methoxyphenylethyl)-1H-imidazole inhibits the reaction [Doxorubicin results in increased expression of HSPA5 protein] (PMID 28495616)
- sacubitril and valsartan sodium hydrate drug combination inhibits the reaction [Doxorubicin results in increased expression of HSPA5 protein] (PMID 35152301)
- salvianolic acid B inhibits the reaction [Doxorubicin results in increased expression of HSPA5 protein] (PMID 28495616)
- thymoquinone inhibits the reaction [Doxorubicin results in increased expression of HSPA5 protein] (PMID 34392583)
- HSPB1 protein affects the susceptibility to Doxorubicin (PMID 17873025)
- HSPB6 protein results in decreased susceptibility to Doxorubicin (PMID 18948619)
- HSPD1 protein inhibits the reaction [Doxorubicin results in increased expression of PARP1 protein] (PMID 12967636)
- HSPE1 protein inhibits the reaction [Doxorubicin results in increased expression of PARP1 protein] (PMID 12967636)
- Curcumin inhibits the reaction [Doxorubicin results in increased expression of IFNG protein] (PMID 34047412)
- plumbagin inhibits the reaction [Doxorubicin results in increased expression of IFNG protein] (PMID 32691977)
- Phosphocreatine promotes the reaction [Doxorubicin results in decreased expression of IGF1R mRNA] (PMID 37597758)
- Carvedilol inhibits the reaction [Doxorubicin results in increased expression of IKBKB protein] (PMID 26036690)
- Febuxostat inhibits the reaction [Doxorubicin results in increased expression of IKBKB protein] (PMID 26036690)
- Acetylcysteine promotes the reaction [Doxorubicin results in increased expression of IL10 mRNA] (PMID 11124598)
- crocin inhibits the reaction [Doxorubicin results in decreased expression of IL10 protein] (PMID 26807765)
- Fungal Polysaccharides inhibits the reaction [Doxorubicin results in increased expression of IL10 mRNA] (PMID 27181935)
- Luteolin inhibits the reaction [Doxorubicin results in decreased expression of IL10 protein] (PMID 33827303)
- pyrrolidine dithiocarbamic acid inhibits the reaction [Doxorubicin results in increased expression of IL10 mRNA] (PMID 11124598)
- thymoquinone inhibits the reaction [Doxorubicin results in decreased expression of IL10 protein] (PMID 25268985)
- Fungal Polysaccharides inhibits the reaction [Doxorubicin results in increased expression of IL10RB mRNA] (PMID 27181935)
- thymoquinone inhibits the reaction [Doxorubicin results in increased expression of IL17A protein] (PMID 34392583)
- empagliflozin inhibits the reaction [Doxorubicin results in increased expression of IL18 protein] (PMID 39426736)
- geraniol inhibits the reaction [Doxorubicin results in increased expression of IL18 protein] (PMID 34343525)
- anethole inhibits the reaction [Doxorubicin results in increased expression of IL1B protein] (PMID 39029857)
- caryophyllene inhibits the reaction [Doxorubicin results in increased expression of IL1B protein] (PMID 30836069)
- crocin inhibits the reaction [Doxorubicin results in increased expression of IL1B protein] (PMID 26807765)
- Curcumin inhibits the reaction [Doxorubicin results in increased expression of IL1B protein] (PMID 29315967)
- dioscin inhibits the reaction [Doxorubicin results in increased expression of IL1B mRNA] (PMID 28082111)
- empagliflozin inhibits the reaction [Doxorubicin results in increased expression of IL1B protein] (PMID 39426736)
- Fenofibrate inhibits the reaction [Doxorubicin results in increased expression of IL1B protein] (PMID 36988379)
- Fenofibrate promotes the reaction [Pioglitazone inhibits the reaction [Doxorubicin results in increased expression of IL1B protein]] (PMID 36988379)
- furegrelate inhibits the reaction [Doxorubicin results in increased secretion of IL1B protein] (PMID 8132220)
- galangin inhibits the reaction [Doxorubicin results in increased expression of IL1B protein] (PMID 35843304)
- geraniol inhibits the reaction [Doxorubicin results in increased expression of IL1B protein] (PMID 34343525)
- GW 6471 inhibits the reaction [SIRT6 protein inhibits the reaction [Doxorubicin results in increased expression of IL1B mRNA]] (PMID 38395252)
- GW 6471 inhibits the reaction [SIRT6 protein inhibits the reaction [Doxorubicin results in increased secretion of IL1B protein]] (PMID 38395252)
- iodopravadoline inhibits the reaction [caryophyllene inhibits the reaction [Doxorubicin results in increased expression of IL1B protein]] (PMID 30836069)
- Lipopolysaccharides promotes the reaction [Doxorubicin results in increased secretion of IL1B protein] (PMID 8132220)
- Luteolin inhibits the reaction [Doxorubicin results in increased expression of IL1B protein] (PMID 33827303)
- morin inhibits the reaction [Doxorubicin results in increased expression of IL1B protein] (PMID 31100273)
- Nicorandil inhibits the reaction [Doxorubicin results in increased expression of IL1B protein] (PMID 31376360)
- NR1H4 protein affects the reaction [dioscin inhibits the reaction [Doxorubicin results in increased expression of IL1B mRNA]] (PMID 28082111)
- Pioglitazone inhibits the reaction [Doxorubicin results in increased expression of IL1B protein] (PMID 36988379)
- Pioglitazone promotes the reaction [Fenofibrate inhibits the reaction [Doxorubicin results in increased expression of IL1B protein]] (PMID 36988379)
- Quercetin inhibits the reaction [Doxorubicin results in increased expression of IL1B mRNA] (PMID 25411067)
- Simvastatin affects the reaction [Doxorubicin results in increased expression of IL1B mRNA] (PMID 18791746)
- Simvastatin affects the reaction [Doxorubicin results in increased expression of IL1B protein] (PMID 18791746)
- SIRT6 protein inhibits the reaction [Doxorubicin results in increased expression of IL1B mRNA] (PMID 38395252)
- SIRT6 protein inhibits the reaction [Doxorubicin results in increased secretion of IL1B protein] (PMID 38395252)
- Trimetazidine inhibits the reaction [Doxorubicin results in increased expression of IL1B protein] (PMID 33704910)
- WEB 2086 inhibits the reaction [Doxorubicin results in increased secretion of IL1B protein] (PMID 8132220)
- Doxorubicin inhibits the reaction [Fungal Polysaccharides results in increased expression of IL1F10 mRNA] (PMID 27181935)
- Fungal Polysaccharides inhibits the reaction [Doxorubicin results in increased expression of IL1F10 mRNA] (PMID 27181935)
- Fungal Polysaccharides inhibits the reaction [Doxorubicin results in increased expression of IL1R1 mRNA] (PMID 27181935)
- Fungal Polysaccharides inhibits the reaction [Doxorubicin results in increased expression of IL1RAP mRNA] (PMID 27181935)
- Fungal Polysaccharides inhibits the reaction [Doxorubicin results in increased expression of IL1RN mRNA] (PMID 27181935)
- Proanthocyanidins inhibits the reaction [Doxorubicin results in increased expression of IL2 protein] (PMID 33484087)
- [Doxorubicin co-treated with Fungal Polysaccharides] results in decreased expression of IL23A mRNA (PMID 27181935)
- Propolis inhibits the reaction [Doxorubicin results in decreased expression of IL4 protein] (PMID 24593989)
- alamandine inhibits the reaction [Doxorubicin results in increased expression of IL6 protein] (PMID 33882726)
- anethole inhibits the reaction [Doxorubicin results in increased expression of IL6 protein] (PMID 39029857)
- Betaine inhibits the reaction [Doxorubicin results in increased expression of IL6 mRNA] (PMID 37840533, 38651543)
- caryophyllene inhibits the reaction [Doxorubicin results in increased expression of IL6 protein] (PMID 30836069)
- celastrol inhibits the reaction [Doxorubicin results in increased expression of IL6 protein] (PMID 30588110)
- corilagin inhibits the reaction [Doxorubicin results in increased expression of IL6 protein] (PMID 34369273, 34605098)
- dapagliflozin inhibits the reaction [Doxorubicin results in increased expression of IL6 protein] (PMID 38997059)
- dioscin inhibits the reaction [Doxorubicin results in increased expression of IL6 mRNA] (PMID 28082111)
- Exenatide inhibits the reaction [Doxorubicin results in increased expression of IL6 mRNA] (PMID 30885636)
- Exenatide inhibits the reaction [Doxorubicin results in increased secretion of IL6 protein] (PMID 30885636)
- galangin inhibits the reaction [Doxorubicin results in increased expression of IL6 protein] (PMID 35843304)
- GW 6471 inhibits the reaction [SIRT6 protein inhibits the reaction [Doxorubicin results in increased expression of IL6 mRNA]] (PMID 38395252)
- GW 6471 inhibits the reaction [SIRT6 protein inhibits the reaction [Doxorubicin results in increased secretion of IL6 protein]] (PMID 38395252)
- iodopravadoline inhibits the reaction [caryophyllene inhibits the reaction [Doxorubicin results in increased expression of IL6 protein]] (PMID 30836069)
- NR1H4 protein affects the reaction [dioscin inhibits the reaction [Doxorubicin results in increased expression of IL6 mRNA]] (PMID 28082111)
- Proanthocyanidins inhibits the reaction [Doxorubicin results in increased expression of IL6 protein] (PMID 33484087)
- puag-haad inhibits the reaction [Doxorubicin results in increased expression of IL6 protein] (PMID 38997059)
- SIRT6 protein inhibits the reaction [Doxorubicin results in increased expression of IL6 mRNA] (PMID 38395252)
- SIRT6 protein inhibits the reaction [Doxorubicin results in increased secretion of IL6 protein] (PMID 38395252)
- tannic acid inhibits the reaction [Doxorubicin results in increased expression of IL6 mRNA] (PMID 35987278)
- thymoquinone inhibits the reaction [Doxorubicin results in increased expression of IL6 protein] (PMID 25268985)
- Vitamin E inhibits the reaction [Doxorubicin results in increased expression of IL6 protein] (PMID 38997059)
- [Doxorubicin co-treated with Fungal Polysaccharides] results in decreased expression of IL7 mRNA (PMID 27181935)
- Doxorubicin inhibits the reaction [9,10-Dimethyl-1,2-benzanthracene results in increased expression of JAG1 protein] (PMID 39214269)
- Doxorubicin promotes the reaction [1,2-Dihydroxybenzene-3,5-Disulfonic Acid Disodium Salt inhibits the reaction [9,10-Dimethyl-1,2-benzanthracene results in increased expression of JAG1 protein]] (PMID 39214269)
- Razoxane inhibits the reaction [Doxorubicin results in increased expression of JPH2 mRNA] (PMID 19915844)
- KCNQ1OT1 mRNA promotes the reaction [Doxorubicin results in increased abundance of Lipid Peroxides] (PMID 34648132)
- KCNQ1OT1 mRNA promotes the reaction [Doxorubicin results in increased expression of TFRC mRNA] (PMID 34648132)
- KCNQ1OT1 mRNA promotes the reaction [Doxorubicin results in increased expression of TFRC protein] (PMID 34648132)
- dapagliflozin inhibits the reaction [Doxorubicin results in increased expression of KEAP1 mRNA] (PMID 38997059)
- dioscin inhibits the reaction [Doxorubicin results in increased expression of KEAP1 protein] (PMID 28082111)
- KEAP1 protein affects the susceptibility to Doxorubicin (PMID 24211725)
- puag-haad inhibits the reaction [Doxorubicin results in increased expression of KEAP1 mRNA] (PMID 38997059)
- SIRT1 protein affects the reaction [Doxorubicin results in increased expression of KEAP1 protein] (PMID 37030624)
- Vitamin E inhibits the reaction [Doxorubicin results in increased expression of KEAP1 mRNA] (PMID 38997059)
- paeonol inhibits the reaction [Doxorubicin results in decreased expression of KLF4 mRNA] (PMID 31307187)
- KLF5 protein affects the reaction [Doxorubicin affects the expression of KLF5 protein] (PMID 36805482)
- KLF5 protein affects the reaction [Doxorubicin affects the expression of SLC2A1 protein] (PMID 36805482)
- KLF5 protein affects the reaction [Doxorubicin affects the expression of SLC2A4 protein] (PMID 36805482)
- KLF5 protein affects the reaction [qiangxin affects the reaction [Doxorubicin affects the expression of KLF5 protein]] (PMID 36805482)
- KLF5 protein affects the reaction [qiangxin affects the reaction [Doxorubicin affects the expression of SLC2A1 protein]] (PMID 36805482)
- KLF5 protein affects the reaction [qiangxin affects the reaction [Doxorubicin affects the expression of SLC2A4 protein]] (PMID 36805482)
- qiangxin affects the reaction [Doxorubicin affects the expression of KLF5 mRNA] (PMID 36805482)
- qiangxin affects the reaction [Doxorubicin affects the expression of KLF5 protein] (PMID 36805482)
- Razoxane inhibits the reaction [Doxorubicin results in increased expression of KLHL41 mRNA] (PMID 19915844)
- Fungal Polysaccharides inhibits the reaction [Doxorubicin results in increased expression of KNG1 mRNA] (PMID 27181935)
- corosolic acid inhibits the reaction [Doxorubicin results in decreased expression of LAMP2 protein] (PMID 34296331)
- TFEB protein promotes the reaction [corosolic acid inhibits the reaction [Doxorubicin results in decreased expression of LAMP2 protein]] (PMID 34296331)
- anethole inhibits the reaction [Doxorubicin results in increased expression of LCN2 protein] (PMID 39029857)
- tannic acid inhibits the reaction [Doxorubicin results in increased expression of LCN2 mRNA] (PMID 35987278)
- Quercetin inhibits the reaction [Doxorubicin results in increased activity of LDHA protein] (PMID 30636491)
- YWHAG protein promotes the reaction [Quercetin inhibits the reaction [Doxorubicin results in increased activity of LDHA protein]] (PMID 30636491)
- Propolis inhibits the reaction [Doxorubicin results in decreased expression of LHB protein] (PMID 24593989)
- Fungal Polysaccharides inhibits the reaction [Doxorubicin results in decreased expression of LIG1 mRNA] (PMID 27181935)
- Doxorubicin inhibits the reaction [Fungal Polysaccharides results in increased expression of LTB mRNA] (PMID 27181935)
- [Doxorubicin co-treated with Fungal Polysaccharides] results in decreased expression of LY96 mRNA (PMID 27181935)
- Razoxane inhibits the reaction [Doxorubicin results in increased expression of LYVE1 mRNA] (PMID 19915844)
- Doxorubicin promotes the reaction [MALT1 protein binds to NFE2L2 protein] (PMID 39089415)
- MALT1 protein inhibits the reaction [Micafungin inhibits the reaction [Doxorubicin results in decreased expression of NFE2L2 protein]] (PMID 39089415)
- MALT1 protein inhibits the reaction [Micafungin inhibits the reaction [Doxorubicin results in increased ubiquitination of NFE2L2 protein]] (PMID 39089415)
- Micafungin inhibits the reaction [Doxorubicin promotes the reaction [MALT1 protein binds to NFE2L2 protein]] (PMID 39089415)
- Micafungin inhibits the reaction [Doxorubicin results in increased expression of MALT1 protein] (PMID 39089415)
- 4,6-dimorpholino-N-(4-nitrophenyl)-1,3,5-triazin-2-amine inhibits the reaction [dehydroandrographolide inhibits the reaction [Doxorubicin results in increased lipidation of MAP1LC3B protein]] (PMID 38964637)
- Chloroquine inhibits the reaction [dehydroandrographolide inhibits the reaction [Doxorubicin results in increased lipidation of MAP1LC3B protein]] (PMID 38964637)
- dehydroandrographolide inhibits the reaction [Doxorubicin results in increased lipidation of MAP1LC3B protein] (PMID 38964637)
- [Doxorubicin co-treated with bafilomycin A1] results in increased expression of MAP1LC3B protein (PMID 32525084)
- Doxorubicin results in increased expression of and results in increased lipidation of MAP1LC3B protein (PMID 32525084, 35134463)
- Glycyrrhizic Acid inhibits the reaction [Doxorubicin results in increased expression of and results in increased lipidation of MAP1LC3B protein] (PMID 32525084)
- Glycyrrhizic Acid inhibits the reaction [Doxorubicin results in increased lipidation of MAP1LC3B protein] (PMID 32525084)
- SC-66 compound inhibits the reaction [SIRT4 protein inhibits the reaction [Doxorubicin results in increased expression of and results in increased lipidation of MAP1LC3B protein]] (PMID 35134463)
- Sirolimus inhibits the reaction [SIRT4 protein inhibits the reaction [Doxorubicin results in increased lipidation of MAP1LC3B protein]] (PMID 35134463)
- SIRT4 protein inhibits the reaction [Doxorubicin results in increased expression of and results in increased lipidation of MAP1LC3B protein] (PMID 35134463)
- TFEB protein affects the reaction [dehydroandrographolide inhibits the reaction [Doxorubicin results in increased lipidation of MAP1LC3B protein]] (PMID 38964637)
- 7-oxozeanol inhibits the reaction [Phosphocreatine inhibits the reaction [Doxorubicin results in decreased expression of MAP3K7 protein]] (PMID 34358621)
- 7-oxozeanol promotes the reaction [Doxorubicin results in decreased expression of MAP3K7 protein] (PMID 34358621)
- Phosphocreatine inhibits the reaction [Doxorubicin results in decreased expression of MAP3K7 protein] (PMID 34358621)
- Phosphocreatine inhibits the reaction [Doxorubicin results in increased expression of MAP3K7 protein] (PMID 34358621)
- 2-(2-amino-3-methoxyphenyl)-4H-1-benzopyran-4-one inhibits the reaction [Doxorubicin results in increased phosphorylation of MAPK1 protein] (PMID 29087013)
- [2-(2-amino-3-methoxyphenyl)-4H-1-benzopyran-4-one inhibits the reaction [Oleylethanolamide results in increased phosphorylation of MAPK1 protein]] which results in increased susceptibility to Doxorubicin (PMID 16269455)
- Acetylcysteine inhibits the reaction [Doxorubicin results in increased phosphorylation of MAPK1 protein] (PMID 29087013)
- diallyl trisulfide inhibits the reaction [Doxorubicin results in increased phosphorylation of MAPK1 protein] (PMID 29087013)
- diphenyleneiodonium inhibits the reaction [Doxorubicin results in increased phosphorylation of MAPK1 protein] (PMID 17384286)
- [Doxorubicin co-treated with Carvedilol] results in increased phosphorylation of MAPK1 protein (PMID 16213474)
- [Doxorubicin co-treated with Razoxane] results in increased phosphorylation of MAPK1 protein (PMID 16213474)
- Doxorubicin results in increased activity of and results in increased phosphorylation of MAPK1 protein (PMID 18775851)
- Doxorubicin results in increased phosphorylation of and results in increased activity of MAPK1 protein (PMID 15843167, 16687611, 18373386)
- galangin inhibits the reaction [Doxorubicin results in increased phosphorylation of MAPK1 protein] (PMID 35843304)
- kaempferol inhibits the reaction [Doxorubicin results in increased phosphorylation of MAPK1 protein] (PMID 22155320)
- manganese(III)-tetrakis(4-benzoic acid)porphyrin inhibits the reaction [Doxorubicin results in increased phosphorylation of MAPK1 protein] (PMID 17384286)
- pifithrin inhibits the reaction [Doxorubicin results in increased phosphorylation of and results in increased activity of MAPK1 protein] (PMID 16687611)
- RTKI cpd inhibits the reaction [Doxorubicin results in increased phosphorylation of and results in increased activity of MAPK1 protein] (PMID 15843167)
- U 0126 inhibits the reaction [Doxorubicin results in increased localization of MAPK1 protein modified form] (PMID 18775851)
- U 0126 inhibits the reaction [Doxorubicin results in increased phosphorylation of and results in increased activity of MAPK1 protein] (PMID 15843167)
- U 0126 inhibits the reaction [Doxorubicin results in increased phosphorylation of MAPK1 protein] (PMID 18775851)
- Doxorubicin results in increased phosphorylation of and results in increased activity of MAPK10 protein (PMID 16687611)
- pifithrin inhibits the reaction [Doxorubicin results in increased phosphorylation of and results in increased activity of MAPK10 protein] (PMID 16687611)
- Carvedilol inhibits the reaction [Doxorubicin results in increased phosphorylation of MAPK14 protein] (PMID 16213474)
- Razoxane inhibits the reaction [Doxorubicin results in increased phosphorylation of MAPK14 protein] (PMID 16213474)
- [SB 203580 results in decreased activity of MAPK14 protein] which results in decreased susceptibility to Doxorubicin (PMID 15936597)
- 2-(2-amino-3-methoxyphenyl)-4H-1-benzopyran-4-one inhibits the reaction [Doxorubicin results in increased phosphorylation of MAPK3 protein] (PMID 29087013)
- [2-(2-amino-3-methoxyphenyl)-4H-1-benzopyran-4-one inhibits the reaction [Oleylethanolamide results in increased phosphorylation of MAPK3 protein]] which results in increased susceptibility to Doxorubicin (PMID 16269455)
- Acetylcysteine inhibits the reaction [Doxorubicin results in increased phosphorylation of MAPK3 protein] (PMID 29087013)
- diallyl trisulfide inhibits the reaction [Doxorubicin results in increased phosphorylation of MAPK3 protein] (PMID 29087013)
- diphenyleneiodonium inhibits the reaction [Doxorubicin results in increased phosphorylation of MAPK3 protein] (PMID 17384286)
- [Doxorubicin co-treated with Carvedilol] results in increased phosphorylation of MAPK3 protein (PMID 16213474)
- [Doxorubicin co-treated with Razoxane] results in increased phosphorylation of MAPK3 protein (PMID 16213474)
- Doxorubicin results in increased activity of and results in increased localization of MAPK3 protein (PMID 18775851)
- Doxorubicin results in increased activity of and results in increased phosphorylation of MAPK3 protein (PMID 18775851)
- Doxorubicin results in increased phosphorylation of and results in increased activity of MAPK3 protein (PMID 15843167, 16687611, 18373386)
- galangin inhibits the reaction [Doxorubicin results in increased phosphorylation of MAPK3 protein] (PMID 35843304)
- kaempferol inhibits the reaction [Doxorubicin results in increased phosphorylation of MAPK3 protein] (PMID 22155320)
- manganese(III)-tetrakis(4-benzoic acid)porphyrin inhibits the reaction [Doxorubicin results in increased phosphorylation of MAPK3 protein] (PMID 17384286)
- pifithrin inhibits the reaction [Doxorubicin results in increased phosphorylation of and results in increased activity of MAPK3 protein] (PMID 16687611)
- RTKI cpd inhibits the reaction [Doxorubicin results in increased phosphorylation of and results in increased activity of MAPK3 protein] (PMID 15843167)
